Iodoacetates
Homo sapiens, Comparative Toxicogenomics Database, MeSH D007461

Iodoacetates results in decreased activity of protein:
- GPX1, GPX4 (PMID 11115402)
- DIO1 (PMID 21565810)
- FUT8 (PMID 12770769)

Interactions in context:
- [Sodium Azide co-treated with Iodoacetates] inhibits the reaction [ABCB1 protein results in increased export of Daunorubicin] (PMID 12526924)
- Iodoacetates inhibits the reaction [[DIO1 protein results in increased metabolism of Thyroxine] which results in increased abundance of Triiodothyronine] (PMID 21565810)
- Iodoacetates inhibits the reaction [[DIO1 protein results in increased metabolism of Triiodothyronine, Reverse] which results in increased abundance of 3,3'-diiodothyronine] (PMID 21565810)
- [Iodoacetates results in decreased activity of GPX1 protein] which affects the metabolism of Arachidonic Acid (PMID 11115402)
- [Iodoacetates results in decreased activity of GPX4 protein] which affects the metabolism of Arachidonic Acid (PMID 11115402)
- Iodoacetates inhibits the reaction [SLC5A6 protein results in increased transport of Biotin] (PMID 15561972)
